Proposed D-xylose metabolic pathway in the green microalga C
Induction of D-xylose uptake and expression of NAD(P)H-linked xylose reductase and NADP + -linked xylitol dehydrogenase in the oleaginous microalga Chlorella sorokiniana. Yubin Zheng, et al. Biotechnol Biofuels. 2014;7:125. PMC4195881, Figure 4

Proposed D-xylose metabolic pathway in the green microalga C. sorokiniana . D-xylose is transported across the cell membrane through the inducible hexose symporter. The uptake of D-xylose activates the expression of NADPH-linked XR and NADP + -linked XDH, which converts D-xylose to D-xylulose and enters the PPP pathway after catalyzing to D-xylulose 5-P. NADPH generated during the first stage of photosynthesis from light energy serves as the coenzyme for D-xylose metabolism. DCMU negatively affects the improvement of D-xylose catabolism from the light-dependent reaction by blocking electron flow from photosystem II (PSII) to photosystem I (PSI) and inhibiting NADPH production.

Automatic matches of the figure's words to Homo sapiens gene names (unchecked): TNFSF14, XDH
